Exchange and demand reactions in Burkholderia cenocepacia
Subsystem of Fang2011 - Genome-scale metabolic network of Burkholderia cenocepacia (iKF1028) (BioModels MODEL1507180051), a genome-scale metabolic model of Burkholderia cenocepacia. It holds 92 reactions.

Boundary reactions, extra_organism, leaves the system: L-Alanine; L-Histidine; 5-Oxoproline; 2-Dehydro-3-deoxy-D-gluconate; Fumarate; L-Phenylalanine; 2-Oxoglutarate; D-Glucarate; Succinate; Ferrichrome; (R)-3-Hydroxybutanoate; Cobalt; cis-Aconitate; (R)-Lactate; cis-2-Dodecenoic acid; L-Lysine; Putrescine; D-Gluconic acid; 2-heptyl-4-quinolone; L-Serine; Citrate; Nitrite; Propanoate; D-Glucose 6-phosphate; Quinate; Uridine; myo-Inositol; BCJ_acolipa; L-Cysteine; N-Hexanoyl-L-homoserine lactone; L-Arginine; Glycerol; Cl-; L-Isoleucine; Nickel; Spermidine; L-Methionine; L-Asparagine; L-Leucine; Cadmium; D-Galactose; Copper; Glycolaldehyde; L-Ornithine; CO2; Formate; 4-Aminobutanoate; alpha,alpha-Trehalose; Nitrate; D-Galactonate; N-Octanoyl-L-homoserine lactone; Fe-enterobactin; Thymidine; Malonate; peptide; (S)-Malate; Acetate; L-Tyrosine; L-Carnitine; L-Glutamine; L-Threonine; 5'-Methylthioadenosine; L-Proline; L-Aspartate; Succinamic Acid; H+; Sucrose; 4-Hydroxy-L-proline; L-Lactate; Glycine; Calcium; L-Tryptophan; L-Glutamate; Shikimate; Taurine; N-Acetyl-D-glucosamine; L-Valine.
Boundary reactions, extra_organism, both ways: Orthophosphate; Thiamin; H2O; Magnesium; Sodium; NH4+; D-Glucose; Sulfate; Iron; Potassium; Oxygen.
Boundary reactions, cytosol, both ways: Power; H+.
Boundary reactions, cytosol, leaves the system: Orthophosphate; Biomass.